One subsystem of Curated model of A. baumannii ATCC 19606 (BioModels MODEL2406250008), a genome-scale metabolic model of Acinetobacter baumannii ATCC 19606 = CIP 70.34 = JCM 6841: 1 reaction.

1. Isomaltose ABC transporter
   External Isomaltose [extracellular] + ATP [cytoplasm] → Isomaltose [cytoplasm] + Orthophosphate [cytoplasm] + ADP [cytoplasm]

Subsystem: IMAL transport